Organism: Homo sapiens
Source: miRTarBase
Content: experimentally tested microRNA to target interactions; genes are those of the organism named

Weak evidence from HITS-CLIP, PMID 19536157 (22):
- ABAT (4-aminobutyrate aminotransferase)
- CARHSP1 (calcium regulated heat stable protein 1)
- CYP3A5 (cytochrome P450 family 3 subfamily A member 5)
- ENPP5 (ectonucleotide pyrophosphatase/phosphodiesterase family member 5)
- ENTHD1 (ENTH domain containing 1)
- FUT4 (fucosyltransferase 4)
- HOPX (HOP homeobox)
- HSPA4L (heat shock protein family A (Hsp70) member 4 like)
- KRTAP19-1 (keratin associated protein 19-1)
- LINGO2 (leucine rich repeat and Ig domain containing 2)
- LURAP1 (leucine rich adaptor protein 1)
- MPPED1 (metallophosphoesterase domain containing 1)
- PCTP (phosphatidylcholine transfer protein)
- PIGQ (phosphatidylinositol glycan anchor biosynthesis class Q)
- PNPO (pyridoxamine 5'-phosphate oxidase)
- PYGO2 (pygopus family PHD finger 2)
- RAD54L2 (RAD54 like 2)
- SRD5A1 (steroid 5 alpha-reductase 1)
- TYRP1 (tyrosinase related protein 1)
- WDR82P1 (WD repeat domain 82 pseudogene 1)
- ZBTB8B (zinc finger and BTB domain containing 8B)
- ZNF236 (zinc finger protein 236)

Weak evidence from HITS-CLIP, PMID 23313552 (2):
DCAF16, ZFP91

Weak evidence from HITS-CLIP, PMID 23824327 (45):
AGO3, AREL1, ARPC2, ARRDC3, BRCC3, CBLB, CENPN, COL1A1, DCTN5, DDB1, FAM227A, FGF10, FKTN, GDAP1L1, GORASP1, GPX8, H2BC5, JMY, KIF1C, LAMTOR3, LILRA2, LRRFIP1, MCU, MT1A, MYOCD,
NAA50, NQO2, PAG1, PARD6B, PLA2G12A, PPM1F, PRICKLE4, RAB3IP, RAD51L3-RFFL, RFFL, SACK1F, SHPK, SIKE1, SLCO4C1, SMARCE1, SORD, SVOP, TCEANC2, TIMM10, TRIM63

Weak evidence from HITS-CLIP, PMID 28735896 (1):
- ZFP36L2 (ZFP36 like 2 zinc finger CCCH-type)

Weak evidence from PAR-CLIP, PMID 21572407 (3):
HNRNPF MED19 YARS1

Weak evidence from PAR-CLIP, PMID 22012620 (4):
- DNAAF3 (dynein axonemal assembly factor 3)
- PDF (peptide deformylase, mitochondrial)
- SENP1 (SUMO specific peptidase 1)
- B3GALT5 (beta-1,3-galactosyltransferase 5)

Weak evidence from PAR-CLIP, PMID 22100165 (2):
ASTN1 STOM

Weak evidence from PAR-CLIP, PMID 22291592 (1):
- SHISAL1 (shisa like 1)

Weak evidence from PAR-CLIP, PMID 23446348 (2):
- RESF1 (retroelement silencing factor 1)
- IFNAR2 (interferon alpha and beta receptor subunit 2)

Weak evidence from PAR-CLIP, PMID 23592263 (3):
GXYLT1, PSAT1, RGP1

Weak evidence from PAR-CLIP, PMID 24398324 (1):
OVOL1

Weak evidence from PAR-CLIP, PMID 26701625 (2):
- SLC16A3 (solute carrier family 16 member 3)
- TM9SF4 (transmembrane 9 superfamily member 4)

Weak evidence from PAR-CLIP, PMID 27292025 (5):
ATP6V1F, AGO2, NCOA7, MDC1, WDFY1

microRNA: hsa-miR-516b-3p
